Strong association of calcium channel activity in NRXN1A+/− iPSC-derived neurons
Increased Ca2+ signaling in NRXN1α+/− neurons derived from ASD induced pluripotent stem cells. Sahar Avazzadeh, et al. Mol Autism. 2019;10:52. PMC6937972, F6

Strong association of calcium channel activity in NRXN1α+/− iPSC-derived neurons. a String KEGG analyses showing a significant network of VGCC association. Proteins in red are associated with calcium ion binding, in blue nodes with calcium ion transmembrane transporter activity, in green node with calcium channel activity, in yellow with voltage-gated calcium channel activity, and in purple with calcium signaling pathway. b STRING analyses of upregulated (not downregulated) genes in the NRXN1α+/− neurons showed association with “calcium ion transport” (red, 12 genes, FDR + 3.20E−03), “calcium ion transmembrane transport” (blue, 9 genes, FDR = 2.06E−02), “voltage-gated calcium channel activity” (green, 6 genes, FDR5.50E−04), calcium signaling pathway (pink, 8 genes, FDR = 4.89E−02), and “presynaptic depolarization and calcium channel opening” (light blue, 3 genes, FDR = 2.37E−02)

Candidate Homo sapiens genes, from OCR of the figure and alias matching: SSTR1, PLA2G4A, APLN, CXCL12, F2RL2, NMU, SDC4, PMCH, TNC, PROS1, AGT, CHRM2, HRH1, DAB2, PMP22, GNG4, TGFB2, HCRTR2, ITGB4, GRM1, GJA1, TGFBR2, RASGRF1, CAV2, TGFBR3, CACNA1A, CAMK2B, PDGFRA, PDGFA, RRAS, CACNG2, CACNG3, FGF12, FGF17, CACNA2D1, GRIN3B, PPP2R2C, ADCY1, TRPC3, CACNA1I, CORO1A, CHRNB2
